A lipid-related gene of Homo sapiens (LIPID MAPS Proteome Database).

Summary: This gene encodes an integral membrane protein which is classified as a member of the metalloproteinase family. This enzyme is thought to function in the maintenance and processing of CAAX-type prenylated proteins. [provided by RefSeq, Jul 2008]

This is RCE1, Ras converting CAAX endopeptidase 1 (Homo sapiens).